# KIN10, SNF1-related protein kinase catalytic subunit alpha KIN10 (Arabidopsis thaliana)

Lipid-related gene in the LIPID MAPS Proteome Database (LMP011285). Gene ID 821259. UniProt Q38997.

Synonyms: AKIN10; KIN10; SNF1 kinase homolog 10; SNF1-RELATED PROTEIN KINASE; SNF1-RELATED PROTEIN KINASE 1.1; SNRK1.1; T4P13.22; T4P13_22
Alternate names: SNF1-related protein kinase catalytic subunit alpha KIN10
EC Number: 2.7.11.1
Summary: encodes a SNF1-related protein kinase that physically interacts with SCF subunit SKP1/ASK1 and 20S proteosome subunit PAD1. It can also interact with PRL1 DWD-containing protein. Based on in vitro degradation assays and cul4cs and prl1 mutants, there is evidence that AKIN10 is degraded in a proteasome-dependent manner, and that this depends on a CUL4-PRL1 E3 ligase
Catalytic Activity: ATP + a protein = ADP + a phosphoprotein.
Enzyme Regulation: Activated by phosphorylation at Thr-198. {ECO:0000269 PubMed:19339507}.
Function: Catalytic subunit of the probable trimeric SNF1-related protein kinase (SnRK) complex, which may play a role in a signal transduction cascade regulating gene expression and carbohydrate metabolism in higher plants. The SnRK complex may also be involved in the regulation of fatty acid synthesis by phosphorylation of acetyl-CoA carboxylase and in assimilation of nitrogen by phosphorylating nitrate reductase. In vitro, KIN10 exhibits kinase activity on sucrose phosphate synthase and the kinase activity is inhibited by PRL1. May be a subunit of a SCF ubiquitin ligase complex and thus be involved in proteasomal ubiquitination. Phosphorylates GRIK1/SNAK2 and GRIK2/SNAK1 in vitro. {ECO:0000269 PubMed:10220464, ECO:0000269 PubMed:11387208, ECO:0000269 PubMed:20164192}.
Induction: Induced by sucrose. {ECO:0000269 PubMed:10220464}.
Ptm: Autophosphorylated. Phosphorylated at Thr-198 by GRIK1/SNAK2 and GRIK2/SNAK1. {ECO:0000269 PubMed:10220464, ECO:0000269 PubMed:19339507}.
Similarity: Belongs to the protein kinase superfamily. CAMK Ser/Thr protein kinase family. SNF1 subfamily. {ECO:0000305}.
Similarity: Contains 1 KA1 (kinase-associated) domain. {ECO:0000255 PROSITE-ProRule:PRU00565}.
Similarity: Contains 1 protein kinase domain. {ECO:0000255 PROSITE-ProRule:PRU00159}.
Similarity: Contains 1 UBA domain. {ECO:0000255 PROSITE- ProRule:PRU00212}.
Subunit: Subunit of a probable heterotrimeric complex consisting of an alpha catalytic (KIN10 or KIN11) subunit, and a beta (KINB) and a gamma (KING or SNF4) non-catalytic regulatory subunits. Interacts with KINB2, KINB3, SNF4 and probably with KINB1 and KING1. Interacts with SKP1/ASK1, PAD1, the N-terminus of PRL1 and the WD40 domain of 5PTase13. Potential subunit of a SCF ubiquitin ligase complex consisting of a SNF1-related protein kinase, SKP1 and CUL1. The association of the SCF complex with the proteasome may be mediated by PAD1 and seems to be inhibited by the interaction with PRL1. Interacts with DSP4. {ECO:0000269 PubMed:10220464, ECO:0000269 PubMed:10929106, ECO:0000269 PubMed:11387208, ECO:0000269 PubMed:11522840, ECO:0000269 PubMed:15803412, ECO:0000269 PubMed:18931139}.
KEGG pathways: Regulation of autophagy
Reactome pathways: AMPK inhibits chREBP transcriptional activation activity; Regulation of AMPK activity via LKB1; Translocation of GLUT4 to the plasma membrane
GO function: ATP binding (IEA); protein serine/threonine kinase activity (IDA)
GO process: abscisic acid-activated signaling pathway (IMP); carbohydrate metabolic process (IEA); detection of nutrient (IDA); developmental process involved in reproduction (IMP); fatty acid biosynthetic process (IEA); nitrate assimilation (IEA); organ senescence (IMP); primary root development (IMP); sugar mediated signaling pathway (IMP); vegetative phase change (IMP)
GO component: nuclear ubiquitin ligase complex (IPI)
Domains: KA1 domain/Ssp2 C-terminal domain; Kinase associated domain 1 (KA1); Protein kinase domain; Protein kinase, ATP binding site; Protein kinase-like domain; Serine/threonine-protein kinase, active site; Serine/threonine/dual specificity protein kinase, catalytic domain; UBA-like; Ubiquitin-associated domain/translation elongation factor EF-Ts, N-terminal; Ubiquitin-associated/translation elongation factor EF1B, N-terminal, eukaryote